# BARTTER SYNDROME, TYPE 4B
Organism: Homo sapiens
Source: DisGeNet, disease

Members (2):
1. CLCNKA, CLCNKB